A KEGG ortholog group

This ortholog is ferri-bacillibactin esterase.
KEGG ortholog K07017
Symbol: besA
EC: 3.1.-.-

[Genes in model organisms]
Bacillus subtilis subsp. subtilis 168: besA
